MNXR136492: rbs_385

Reaction: cysteine-sulfinic acid = O2 + L-cysteine
Not balanced or not checked.
Compounds:
- cysteine-sulfinic acid (MNXM16982; seedM:cpd16184)
- O2 (MNXM735438; chebi:15379), O2, charge 0, SMILES O=O
- L-cysteine (MNXM738068; chebi:35235), C3H7NO2S, charge 0, SMILES [NH3+][C@@H](CS)C(=O)[O-]

The same reaction in each source database:
- ModelSEED rxn11117 (rbs_385): O2 + L-Cysteine = H+ + cysteine-sulfinic acid
